MNXR162033: Phospholipid: diacylglycerol acyltransferase (16:0/14:0/16:0)

Reaction: 1,2-Diacyl-sn-glycerol(16:0/14:0) + Phosphatidylcholine(20:5(5Z,8Z,11Z,14Z,17Z)/16:0) = 1-20:5(5Z,8Z,11Z,14Z,17Z)-2-lysophosphatidylcholine + Triacylglycerol (16:0/14:0/16:0)
Not balanced or not checked.
Compounds:
- 1,2-Diacyl-sn-glycerol(16:0/14:0) (MNXM1091510; biggM:12dgr160140)
- Phosphatidylcholine(20:5(5Z,8Z,11Z,14Z,17Z)/16:0) (MNXM1093794; biggM:pc205n3160)
- 1-20:5(5Z,8Z,11Z,14Z,17Z)-2-lysophosphatidylcholine (MNXM1091654; biggM:1agpc205)
- Triacylglycerol (16:0/14:0/16:0) (MNXM1094172; biggM:tag160140160)

The same reaction in each source database:
- BiGG PLDAGAT_PALM_MYRS_PALM_PC_6_c (Phospholipid: diacylglycerol acyltransferase (16:0/14:0/16:0)): 1-20:5(5Z,8Z,11Z,14Z,17Z)-2-lysophosphatidylcholine + Triacylglycerol (16:0/14:0/16:0) = 1,2-Diacyl-sn-glycerol(16:0/14:0) + Phosphatidylcholine(20:5(5Z,8Z,11Z,14Z,17Z)/16:0)
